Organism: Acinetobacter baylyi (strain ATCC 33305 / BD413 / ADP1)

Member: Acyl carrier protein, gene acpP (ACIAD0872), UniProt Q6FDT7
  Location: Cytoplasm
  Function: Carrier of the growing fatty acid chain in fatty acid biosynthesis.
  Evidence for the pathway: by sequence model

Pathway: fatty acid biosynthesis (lipid metabolism) in Acinetobacter baylyi (strain ATCC 33305 / BD413 / ADP1).
